Curated chemical-gene interactions, Comparative Toxicogenomics Database (part 2 of 4)
Organism: Mus musculus

- IL1B protein promotes the reaction [Cobalt results in increased abundance of the compound] (PMID 23788631)
- IL1B protein promotes the reaction [Nickel results in increased abundance of the compound] (PMID 23788631)
- IL1B protein results in increased chemical synthesis of the compound (PMID 12384474)
- Plant Extracts inhibits the reaction [[Lipopolysaccharides results in increased expression of IL6 protein] which results in increased chemical synthesis of the compound] (PMID 20708382)
- KNG1 affects the abundance of the compound (PMID 16514058)
- PD 123319 affects the reaction [KNG1 affects the abundance of the compound] (PMID 16514058)
- LIF protein affects the reaction [Progesterone inhibits the reaction [lipopolysaccharide, E coli O55-B5 results in increased abundance of the compound]] (PMID 23409146)
- LIF protein inhibits the reaction [lipopolysaccharide, E coli O55-B5 results in increased abundance of the compound] (PMID 23409146)
- [Sirolimus results in decreased activity of MTOR protein] inhibits the reaction [Resveratrol inhibits the reaction [Lipopolysaccharides results in increased abundance of the compound]] (PMID 22363816)
- NFKB1 protein promotes the reaction [[Ozone results in increased expression of NOS2 protein] which results in increased chemical synthesis of the compound] (PMID 12162464)
- 7-nitroindazole inhibits the reaction [[N-isopropylbenzylamine results in increased expression of NOS1 protein] which results in increased abundance of the compound] (PMID 36162621)
- [N-isopropylbenzylamine results in increased expression of NOS1 protein] which results in increased abundance of the compound (PMID 36162621)
- PLAT protein affects the reaction [NOS1 protein results in increased chemical synthesis of the compound] (PMID 18195371)
- 1,2-naphthoquinone inhibits the reaction [[lipopolysaccharide, E coli O55-B5 results in increased expression of NOS2 protein] which results in increased chemical synthesis of the compound] (PMID 21139339)
- 3-methylquercetin inhibits the reaction [[Lipopolysaccharides results in increased expression of and results in increased activity of NOS2 protein] which results in increased chemical synthesis of the compound] (PMID 23774260)
- [5,6,7-trimethoxyflavone inhibits the reaction [lipopolysaccharide, Escherichia coli O111 B4 results in increased expression of NOS2 protein]] which results in decreased abundance of the compound (PMID 24161485)
- 5,7-dihydroxy-6-methoxy-2-phenylchromen-4-one analog inhibits the reaction [[Lipopolysaccharides results in increased expression of NOS2 protein] which results in increased abundance of the compound] (PMID 22101131)
- [Acetaminophen results in decreased expression of NOS2 protein] which results in decreased chemical synthesis of the compound (PMID 10860828)
- Arsenic Trioxide inhibits the reaction [[Lipopolysaccharides results in increased expression of NOS2 protein] which results in increased chemical synthesis of the compound] (PMID 23106696)
- [Aspirin results in decreased expression of NOS2 protein] which results in decreased chemical synthesis of the compound (PMID 10860828)
- Bee Venoms inhibits the reaction [[Lipopolysaccharides results in increased expression of NOS2 protein] which results in increased chemical synthesis of the compound] (PMID 15529353, 17067557, 17570326)
- Bee Venoms inhibits the reaction [[Nitroprusside results in increased expression of NOS2 protein] which results in increased chemical synthesis of the compound] (PMID 17067557)
- Bee Venoms inhibits the reaction [[TNF protein results in increased expression of NOS2 protein] which results in increased chemical synthesis of the compound] (PMID 17067557)
- bepafant inhibits the reaction [[Mycoplasma arthritidis mitogen results in increased expression of NOS2 protein] which results in increased chemical synthesis of the compound] (PMID 15242784)
- bisphenol A inhibits the reaction [[lipopolysaccharide, Escherichia coli O111 B4 results in increased expression of NOS2 mRNA] which results in increased chemical synthesis of the compound] (PMID 12860292)
- Caffeine inhibits the reaction [[Lipopolysaccharides results in increased expression of NOS2 protein] which results in increased abundance of the compound] (PMID 22974838)
- Capsaicin inhibits the reaction [[Lipopolysaccharides results in increased abundance of the compound] which results in increased expression of NOS2 protein] (PMID 14530214)
- capsazepine inhibits the reaction [[Lipopolysaccharides results in increased abundance of the compound] which results in increased expression of NOS2 protein] (PMID 14530214)
- Carthamus yellow inhibits the reaction [[Lipopolysaccharides results in increased expression of NOS2 protein] which results in increased chemical synthesis of the compound] (PMID 20848677)
- Chalcone analog inhibits the reaction [[Lipopolysaccharides results in increased expression of NOS2] which results in increased abundance of the compound] (PMID 22155221)
- Cilostazol inhibits the reaction [[Lipopolysaccharides results in increased expression of NOS2 protein] which results in increased chemical synthesis of the compound] (PMID 21256160)
- [Cisplatin results in increased expression of NOS2 protein] which results in increased chemical synthesis of the compound (PMID 20942565)
- cobaltiprotoporphyrin inhibits the reaction [[Lipopolysaccharides results in increased expression of NOS2 protein] which results in increased chemical synthesis of the compound] (PMID 21256160)
- [cobaltous chloride results in increased expression of NOS2 protein] which results in increased chemical synthesis of the compound (PMID 22472292)
- Cyclosporine inhibits the reaction [[Lipopolysaccharides results in increased expression of NOS2 protein] which results in increased chemical synthesis of the compound] (PMID 12144947)
- [Deferoxamine results in increased expression of NOS2 mRNA] which results in increased abundance of the compound (PMID 18073202)
- [diferuloylputrescine results in decreased expression of NOS2 protein] which results in decreased chemical synthesis of the compound (PMID 22366099)
- diphenylmethyl selenocyanate inhibits the reaction [[Cisplatin results in increased expression of NOS2 protein] which results in increased chemical synthesis of the compound] (PMID 20942565)
- Drugs, Chinese Herbal inhibits the reaction [[Lipopolysaccharides results in increased expression of NOS2 mRNA] which results in increased chemical synthesis of the compound] (PMID 20558268)
- ent-1,3,6,11-tetrahydroxykaur-16-ene-15-one 3,11-diacetate inhibits the reaction [Lipopolysaccharides promotes the reaction [NOS2 protein results in increased chemical synthesis of and results in increased abundance of the compound]] (PMID 17541474)
- erythraline inhibits the reaction [[Lipopolysaccharides results in increased expression of NOS2 protein] which results in increased chemical synthesis of the compound] (PMID 23902980)
- ethyl N-allyl-N-(2-methyl-3-(4-(4-amidinophenoxycarbonyl)phenyl)propenoyl)aminoacetate methanesulfonate inhibits the reaction [[Lipopolysaccharides results in increased expression of NOS2 protein] which results in increased chemical synthesis of the compound] (PMID 20023007)
- [ferulic acid results in decreased expression of NOS2 protein] which results in decreased chemical synthesis of the compound (PMID 22366099)
- flavokawain A inhibits the reaction [Lipopolysaccharides promotes the reaction [NOS2 protein results in increased chemical synthesis of the compound]] (PMID 23727179)
- Fluoxetine analog inhibits the reaction [[Lipopolysaccharides results in increased expression of NOS2 protein] which results in increased chemical synthesis of the compound] (PMID 21467642)
- Ginkgo biloba extract inhibits the reaction [[Lipopolysaccharides results in increased expression of NOS2 protein] which results in increased chemical synthesis of the compound] (PMID 11518563)
- hinokiresinol inhibits the reaction [[Lipopolysaccharides results in increased expression of NOS2 protein] which results in increased chemical synthesis of the compound] (PMID 30322157)
- [lipopolysaccharide, E coli O55-B5 results in increased expression of NOS2 protein] which results in increased chemical synthesis of the compound (PMID 21139339)
- [lipopolysaccharide, Escherichia coli O111 B4 results in increased expression of NOS2 mRNA] which results in increased chemical synthesis of the compound (PMID 12860292)
- Lipopolysaccharides promotes the reaction [NOS2 protein results in increased chemical synthesis of and results in increased abundance of the compound] (PMID 17541474)
- Lipopolysaccharides promotes the reaction [NOS2 protein results in increased chemical synthesis of the compound] (PMID 20417174, 20527891, 23727179)
- [Lipopolysaccharides results in increased abundance of the compound] which results in increased expression of NOS2 protein (PMID 14530214)
- [Lipopolysaccharides results in increased expression of and results in increased activity of NOS2 protein] which results in increased chemical synthesis of the compound (PMID 23774260)
- [Lipopolysaccharides results in increased expression of NOS2 mRNA] which results in increased abundance of the compound (PMID 20712904)
- [Lipopolysaccharides results in increased expression of NOS2 mRNA] which results in increased chemical synthesis of the compound (PMID 10086329, 20558268, 22342441)
- [Lipopolysaccharides results in increased expression of NOS2 protein] which results in increased abundance of the compound (PMID 22101131, 22227475, 22974838)
- [Lipopolysaccharides results in increased expression of NOS2 protein] which results in increased chemical synthesis of the compound (PMID 10188978, 11500931, 11518563)
- [Lipopolysaccharides results in increased expression of NOS2] which results in increased abundance of the compound (PMID 22155221)
- [Lipopolysaccharides results in increased expression of NOS2] which results in increased chemical synthesis of the compound (PMID 21926162)
- matairesinol inhibits the reaction [[Lipopolysaccharides results in increased expression of NOS2 protein] which results in increased abundance of the compound] (PMID 28512713)
- Melitten inhibits the reaction [[Lipopolysaccharides results in increased expression of NOS2 protein] which results in increased chemical synthesis of the compound] (PMID 15529353, 17570326)
- Melitten inhibits the reaction [[Nitroprusside results in increased expression of NOS2 protein] which results in increased chemical synthesis of the compound] (PMID 17067557)
- Melitten inhibits the reaction [[TNF protein results in increased expression of NOS2 protein] which results in increased chemical synthesis of the compound] (PMID 17067557)
- [Mycoplasma arthritidis mitogen results in increased expression of NOS2 protein] which results in increased chemical synthesis of the compound (PMID 15242784)
- naringenin inhibits the reaction [[Lipopolysaccharides results in increased expression of NOS2 protein] which results in increased chemical synthesis of the compound] (PMID 10188978)
- [Nicotine results in decreased expression of NOS2 protein] which results in decreased abundance of the compound (PMID 17135361)
- nimesulide inhibits the reaction [bepafant inhibits the reaction [[Mycoplasma arthritidis mitogen results in increased expression of NOS2 protein] which results in increased chemical synthesis of the compound]] (PMID 15242784)
- Nitroprusside inhibits the reaction [[Lipopolysaccharides results in increased expression of NOS2 protein] which results in increased chemical synthesis of the compound] (PMID 17067557)
- [Nitroprusside results in increased expression of NOS2 protein] which results in increased chemical synthesis of the compound (PMID 17067557, 18507870)
- NOS2 protein results in increased abundance of the compound (PMID 10909967)
- NOS2 protein results in increased chemical synthesis of and results in increased abundance of the compound (PMID 17541474)
- NOS2 protein results in increased chemical synthesis of the compound (PMID 16168523, 18481332, 20417174)
- [NOS2 protein results in increased chemical synthesis of the compound] which results in decreased expression of TJP1 mRNA (PMID 25870319)
- [Ozone results in increased expression of NOS2 protein] which results in increased chemical synthesis of the compound (PMID 11919077, 12162464)
- panaxytriol inhibits the reaction [[Lipopolysaccharides results in increased expression of NOS2 protein] which results in increased abundance of the compound] (PMID 33602508)
- [p-coumaric acid results in decreased expression of NOS2 protein] which results in decreased chemical synthesis of the compound (PMID 22366099)
- [pimobendan results in decreased expression of NOS2 protein] which results in decreased abundance of the compound (PMID 10193745)
- Plant Extracts inhibits the reaction [[Lipopolysaccharides results in increased expression of NOS2 protein] which results in increased chemical synthesis of the compound] (PMID 20708382, 20848677, 22224493)
- [Plant Extracts results in decreased expression of NOS2 protein] which results in decreased chemical synthesis of the compound (PMID 22366099)
- praeruptorin A inhibits the reaction [[Lipopolysaccharides results in increased expression of NOS2 protein] which results in increased chemical synthesis of the compound] (PMID 20842678)
- protosappanin A inhibits the reaction [[Lipopolysaccharides results in increased expression of NOS2 protein] which results in increased abundance of the compound] (PMID 23000519)
- [prunetin results in decreased expression of NOS2 mRNA] inhibits the reaction [lipopolysaccharide, Escherichia coli O111 B4 results in increased chemical synthesis of the compound] (PMID 23597450)
- [Putrescine metabolite results in decreased expression of NOS2 protein] which results in decreased chemical synthesis of the compound (PMID 22366099)
- Pyrazines inhibits the reaction [[Lipopolysaccharides results in increased expression of NOS2 mRNA] which results in increased chemical synthesis of the compound] (PMID 22342441)
- pyrazolanthrone inhibits the reaction [[Lipopolysaccharides results in increased expression of NOS2 protein] which results in increased abundance of the compound] (PMID 22227475)
- pyrazolanthrone inhibits the reaction [[Lipopolysaccharides results in increased expression of NOS2 protein] which results in increased chemical synthesis of the compound] (PMID 18507870)
- pyrazolanthrone inhibits the reaction [[Nitroprusside results in increased expression of NOS2 protein] which results in increased chemical synthesis of the compound] (PMID 18507870)
- Quercetin analog inhibits the reaction [Lipopolysaccharides promotes the reaction [NOS2 protein results in increased chemical synthesis of the compound]] (PMID 20417174)
- Quercetin inhibits the reaction [Lipopolysaccharides promotes the reaction [NOS2 protein results in increased chemical synthesis of the compound]] (PMID 20417174)
- Quercetin inhibits the reaction [[Lipopolysaccharides results in increased expression of NOS2 mRNA] which results in increased chemical synthesis of the compound] (PMID 10086329)
- Quercetin inhibits the reaction [[Lipopolysaccharides results in increased expression of NOS2 protein] which results in increased chemical synthesis of the compound] (PMID 11500931, 11518563)
- quercetin pentaacetate inhibits the reaction [[Lipopolysaccharides results in increased expression of NOS2 protein] which results in increased chemical synthesis of the compound] (PMID 11500931)
- resiniferatoxin inhibits the reaction [[Lipopolysaccharides results in increased abundance of the compound] which results in increased expression of NOS2 protein] (PMID 14530214)
- Resveratrol inhibits the reaction [Lipopolysaccharides promotes the reaction [NOS2 protein results in increased chemical synthesis of the compound]] (PMID 20527891)
- Resveratrol inhibits the reaction [[Lipopolysaccharides results in increased expression of NOS2 mRNA] which results in increased abundance of the compound] (PMID 20712904)
- Resveratrol inhibits the reaction [[Lipopolysaccharides results in increased expression of NOS2 mRNA] which results in increased chemical synthesis of the compound] (PMID 10086329)
- Resveratrol inhibits the reaction [[Lipopolysaccharides results in increased expression of NOS2 protein] which results in increased chemical synthesis of the compound] (PMID 10188978, 12175900, 21284090)
- Resveratrol metabolite inhibits the reaction [Lipopolysaccharides promotes the reaction [NOS2 protein results in increased chemical synthesis of the compound]] (PMID 20527891)
- Rutin inhibits the reaction [[Lipopolysaccharides results in increased expression of NOS2 protein] which results in increased chemical synthesis of the compound] (PMID 11500931)
- [S100B protein results in increased expression of NOS2 protein] which results in increased abundance of the compound (PMID 16376947)
- SB 203580 inhibits the reaction [[Lipopolysaccharides results in increased expression of NOS2 protein] which results in increased abundance of the compound] (PMID 22227475)
- SB 203580 inhibits the reaction [[Lipopolysaccharides results in increased expression of NOS2 protein] which results in increased chemical synthesis of the compound] (PMID 11518563)
- [Selenium inhibits the reaction [lipopolysaccharide, E coli O55-B5 results in increased expression of NOS2 mRNA]] which results in decreased chemical synthesis of the compound (PMID 17630198)
- [Sodium Salicylate results in decreased expression of NOS2 protein] which results in decreased chemical synthesis of the compound (PMID 10860828)
- STAT1 protein promotes the reaction [[Lipopolysaccharides results in increased expression of NOS2 protein] which results in increased chemical synthesis of the compound] (PMID 23106696)
- Tacrolimus inhibits the reaction [[Lipopolysaccharides results in increased expression of NOS2 protein] which results in increased chemical synthesis of the compound] (PMID 12144947)
- [Thiourea analog results in decreased expression of NOS2 protein] which results in decreased chemical synthesis of the compound (PMID 17467989)
- timosaponin BIII inhibits the reaction [[Lipopolysaccharides results in increased expression of NOS2 protein] which results in increased chemical synthesis of the compound] (PMID 30322157)
- [TNF protein results in increased expression of NOS2 protein] which results in increased abundance of the compound (PMID 18369347)
- [[TNF protein results in increased expression of NOS2 protein] which results in increased abundance of the compound] which results in decreased expression of RETN mRNA (PMID 18369347)
- [TNF protein results in increased expression of NOS2 protein] which results in increased chemical synthesis of the compound (PMID 17067557)
- [Zoledronic Acid results in increased expression of NOS2 protein] which results in increased chemical synthesis of the compound (PMID 19818098)
- [Bezafibrate results in increased phosphorylation of NOS3 protein] which results in increased abundance of the compound (PMID 21499286)
- dorsomorphin inhibits the reaction [[Bezafibrate results in increased phosphorylation of NOS3 protein] which results in increased abundance of the compound] (PMID 21499286)
- [Resveratrol results in increased expression of NOS3 protein] which results in increased chemical synthesis of the compound (PMID 20675566)
- Beclomethasone inhibits the reaction [OVAL protein results in increased abundance of the compound] (PMID 29986831)
- flavocoxid inhibits the reaction [OVAL protein results in increased abundance of the compound] (PMID 29986831)
- OVAL protein results in increased abundance of the compound (PMID 29986831)
- PARP1 gene mutant form inhibits the reaction [S100B protein results in increased secretion of the compound] (PMID 27444121)
- PLAT protein results in increased secretion of the compound (PMID 18195371)
- 15-deoxy-delta(12,14)-prostaglandin J2 inhibits the reaction [PPARG protein affects the reaction [Lipopolysaccharides results in increased abundance of the compound]] (PMID 12847270)
- ciglitazone inhibits the reaction [PPARG protein affects the reaction [Lipopolysaccharides results in increased abundance of the compound]] (PMID 12847270)
- GW 1929 inhibits the reaction [PPARG protein affects the reaction [Lipopolysaccharides results in increased abundance of the compound]] (PMID 12847270)
- PPARG protein affects the reaction [Lipopolysaccharides results in increased abundance of the compound] (PMID 12847270)
- S100B protein results in increased secretion of the compound (PMID 27444121)
- SOD1 protein results in increased abundance of the compound (PMID 21443684)
- Acetylcysteine inhibits the reaction [TALDO1 gene mutant form results in decreased abundance of the compound] (PMID 19436114)
- TALDO1 gene mutant form results in decreased abundance of the compound (PMID 19436114)
- TLR4 gene mutant form inhibits the reaction [Fungal Polysaccharides results in increased abundance of the compound] (PMID 22687552)
- TLR4 protein affects the reaction [Plant Extracts results in increased chemical synthesis of the compound] (PMID 23246459)
- TLR4 protein affects the reaction [Polysaccharides results in increased chemical synthesis of the compound] (PMID 23246459)
- geranylgeranyl pyrophosphate inhibits the reaction [Simvastatin promotes the reaction [[Lipopolysaccharides co-treated with TNF] results in increased abundance of the compound]] (PMID 17729120)
- Guanidines analog inhibits the reaction [[Lipopolysaccharides co-treated with TNF] results in increased abundance of the compound] (PMID 17729120)
- Guanidines inhibits the reaction [Simvastatin promotes the reaction [[Lipopolysaccharides co-treated with TNF] results in increased abundance of the compound]] (PMID 17729120)
- [Lipopolysaccharides co-treated with TNF] results in increased abundance of the compound (PMID 17729120)
- Mevalonic Acid inhibits the reaction [Simvastatin promotes the reaction [[Lipopolysaccharides co-treated with TNF] results in increased abundance of the compound]] (PMID 17729120)
- Plant Extracts inhibits the reaction [[Lipopolysaccharides results in increased expression of TNF protein] which results in increased chemical synthesis of the compound] (PMID 20708382)
- Pravastatin promotes the reaction [[Lipopolysaccharides co-treated with TNF] results in increased abundance of the compound] (PMID 17729120)
- Quercetin inhibits the reaction [TNF protein results in increased abundance of the compound] (PMID 23439570)
- Simvastatin promotes the reaction [[Lipopolysaccharides co-treated with TNF] results in increased abundance of the compound] (PMID 17729120)
- TNF protein results in increased abundance of the compound (PMID 20626112, 23439570)
- TNF protein results in increased metabolism of the compound (PMID 18207479)
- Y 27632 promotes the reaction [[Lipopolysaccharides co-treated with TNF] results in increased abundance of the compound] (PMID 17729120)
- [S-Nitroso-N-Acetylpenicillamine results in increased abundance of the compound] which results in increased expression of TRP53 mRNA (PMID 7673702)

Effects on cell and tissue processes:
- Bongkrekic Acid inhibits the reaction [the compound results in increased apoptotic DNA fragmentation], in Thymocytes (PMID 9237665)
- [FR 144420 results in increased abundance of the compound] which results in increased apoptotic DNA fragmentation, in Spleen, T-Lymphocytes, Cells, Cultured (PMID 8905408)
- [Isosorbide Dinitrate results in increased abundance of the compound] which results in decreased apoptotic DNA fragmentation, in Spleen, B-Lymphocytes, Cells, Cultured (PMID 7706495)
- [L 709049 results in decreased activity of CASP1 protein] inhibits the reaction [[S-Nitroso-N-Acetylpenicillamine results in increased abundance of the compound] which results in increased apoptotic DNA fragmentation], in Thymocytes, Cells, Cultured (PMID 10903723)
- [linsidomine results in increased abundance of the compound] which results in decreased apoptotic DNA fragmentation, in Spleen, B-Lymphocytes, Cells, Cultured (PMID 7706495)
- the compound inhibits the reaction [Glucocorticoids results in increased apoptotic DNA fragmentation], in Thymocytes, Cells, Cultured (PMID 7673702)
- the compound results in decreased apoptotic DNA fragmentation, in Spleen, B-Lymphocytes, Cells, Cultured (PMID 7706495)
- the compound results in increased apoptotic DNA fragmentation, in Spleen, T-Lymphocytes, Cells, Cultured (PMID 8905408)
- the compound results in increased apoptotic DNA fragmentation, in Liver, Cell Nucleus (PMID 9237665)
- the compound results in increased apoptotic DNA fragmentation, in Thymocytes (PMID 9237665)
- N-methyl-valyl-4-cyclosporin A inhibits the reaction [the compound results in increased apoptotic DNA fragmentation], in Thymocytes (PMID 9237665)
- [S-Nitroso-N-Acetylpenicillamine results in increased abundance of the compound] which results in increased apoptotic DNA fragmentation, in Thymocytes, Cells, Cultured (PMID 10903723, 7673702)
- Zinc Sulfate inhibits the reaction [[S-Nitroso-N-Acetylpenicillamine results in increased abundance of the compound] which results in increased apoptotic DNA fragmentation], in Thymocytes, Cells, Cultured (PMID 7673702)
- 1,2-bis(2-aminophenoxy)ethane N,N,N',N'-tetraacetic acid acetoxymethyl ester inhibits the reaction [[S-Nitroso-N-Acetylpenicillamine results in increased abundance of the compound] which results in increased apoptotic process], in Insulin-Secreting Cells, Cell Line (PMID 10698259)
- [(1-hydroxy-2-oxo-3-(N-methyl-3-aminopropyl)-3-methyl-3-aminopropyl)-3-methyl-1-triazene results in increased abundance of the compound] which results in increased apoptotic process, in Insulin-Secreting Cells, Cell Line (PMID 10698259)
- Calcium affects the reaction [the compound results in increased apoptotic process], in Insulin-Secreting Cells, Cell Line (PMID 10698259)
- CASP1 protein affects the reaction [[S-Nitroso-N-Acetylpenicillamine results in increased abundance of the compound] which results in increased apoptotic process], in Thymocytes, Cells, Cultured (PMID 10903723)
- CASP1 protein mutant form inhibits the reaction [[S-Nitroso-N-Acetylpenicillamine results in increased abundance of the compound] which results in increased apoptotic process], in Thymocytes, Cells, Cultured (PMID 10903723)
- [FK 409 results in increased abundance of the compound] which results in increased apoptotic process, in Insulin-Secreting Cells, Cell Line (PMID 10698259)
- [FR 144420 results in increased abundance of the compound] which results in increased apoptotic process, in Spleen, T-Lymphocytes, Cells, Cultured (PMID 8905408)
- [Isosorbide Dinitrate results in increased abundance of the compound] which results in decreased apoptotic process, in Spleen, B-Lymphocytes, Cells, Cultured (PMID 7706495)

Compound: Nitric Oxide (MeSH D009569)
